Signalling networks in mouse and human iPS cells
Molecular mechanisms of induced pluripotency. Katarzyna Kulcenty, et al. Contemp Oncol (Pozn). 2015;19(1A):A22-A29. PMC4322534, F3

Signalling networks in mouse and human iPS cells. Activation of LIF receptor triggers phosphorylation of Jak/STAT and PI3K/Akt. Jak kinase phosphorylates STAT3 leading to its homodimerisation and regulation of the target genes expression. PI3K/Akt pathway upregulates the expression of c-Myc and Nanog in mouse and human iPS cells. An important target of PI3K/Akt cascade is mTOR, which supports self-renewal of iPS by regulating Sox2, Oct4, and Nanog. FGF receptor activation leads to PI3K/Akt and MAPK/Erk phosphorylation and consequently maintains pluripotency

Possible Homo sapiens genes, matched automatically to the figure's text: LIF, GRB2, STAT3, MTOR, KLF4, NANOG, SOX2, LIFR
